SUCLA2 (Homo sapiens): relations recorded in Recon X
The pairs below are inferred automatically from reactions and complexes. Any citations are for those, not for the pair itself.

SUCLA2 catalyses a step that follows the step catalysed by ACAA2 [PMID 7649996, 7775433, 7923814, 9469587, 9568246, 9765291 and 8 more]; ACAT1 [PMID 676035, 9765291, 13783048]; ACOT2 [PMID 9153233, 9765291, 10092594, 10578051, 10817395, 10944470 and 6 more]; ACOT7 [PMID 9153233, 9765291, 10092594, 10578051, 10817395, 10944470 and 6 more]; ACSL1 [PMID 9765291, 9784915, 10479480, 10675551, 11707336, 13783048]; ACSL3 [PMID 9765291, 9784915, 10479480, 10675551, 11707336, 13783048]; ACSL4 [PMID 9765291, 9784915, 10479480, 10675551, 11707336, 13783048]; ACSL5 [PMID 9765291, 9784915, 10479480, 10675551, 11707336, 13783048]; ADH1A [PMID 9765291, 13783048]; ADH1B [PMID 9765291, 13783048]; ADH1C [PMID 9765291, 13783048]; ADH4 [PMID 9765291, 13783048]; ADH5 [PMID 9765291, 13783048]; ADH6 [PMID 9765291, 13783048]; ADH7 [PMID 9765291, 13783048]; ALAS1 [PMID 2263504, 9765291, 13783048]; ALAS2 [PMID 2263504, 9765291, 13783048]; BCKDHB [PMID 2699399, 9665099, 9765291, 13783048]; CPT2 [PMID 9765291, 13783048]; CRAT [PMID 3759988, 9765291, 11257506, 13783048]; CS [PMID 9765291, 9933076, 13783048, 16006620]; DLD [PMID 1542694, 8076640, 9765290, 9765291, 10727444, 11477096 and 7 more]; DLST [PMID 1542694, 8076640, 9765290, 9765291, 10727444, 11477096 and 7 more]; ECHS1 [PMID 8188708, 9765291, 11580916, 13783048]; ENPP1 [PMID 1121274, 1679347, 3194209, 6378901, 8241273, 9765291 and 1 more].
SUCLA2 catalyses a step that follows the step catalysed by ENTPD1 [PMID 7592562, 9765291, 11923312, 11994049, 13163064, 13783048 and 1 more]; ENTPD3 [PMID 7592562, 9765291, 11923312, 11994049, 13163064, 13783048 and 1 more]; ENTPD8 [PMID 7592562, 9765291, 11923312, 11994049, 13163064, 13783048 and 1 more]; FASN [PMID 4424886, 4441366, 5099217, 8329439, 9765291, 10585886 and 3 more]; FDFT1 [PMID 656447, 3190233, 7616245, 7814412, 9765291]; GCAT [PMID 2263504, 9765291, 10712613, 13783048]; GLYAT [PMID 657530, 3707752, 9765291, 10079066, 10903396, 11406611 and 1 more]; HADHB [PMID 7649996, 7775433, 7923814, 9469587, 9568246, 9765291 and 8 more]; HMGCS2 [PMID 7893153, 9765291, 13783048]; LDHA [PMID 4066712, 7814412, 9765291]; LDHAL6B [PMID 4066712, 7814412, 9765291]; LDHB [PMID 4066712, 7814412, 9765291]; MCAT [PMID 9765291, 12882974, 13783048]; MCCC1 [PMID 7059658, 9765291, 13783048]; MCCC2 [PMID 7059658, 9765291, 13783048]; MMUT [PMID 2567699, 8990001, 9765290, 9765291, 10727444, 12438653 and 9 more]; NAGS [PMID 7126172, 8898873, 9765291, 12459178, 12594532, 13783048]; OGDH [PMID 1542694, 8076640, 9765290, 9765291, 10727444, 11477096 and 7 more]; OXCT1 [PMID 9765291, 10964512, 11756565]; OXCT2 [PMID 9765291, 10964512, 11756565]; PANK1 [PMID 1121274, 1679347, 3194209, 6378901, 8241273, 9765291 and 1 more]; PANK2 [PMID 1121274, 1679347, 3194209, 6378901, 8241273, 9765291 and 1 more]; PANK3 [PMID 1121274, 1679347, 3194209, 6378901, 8241273, 9765291 and 1 more]; PANK4 [PMID 1121274, 1679347, 3194209, 6378901, 8241273, 9765291 and 1 more]; PDHX [PMID 1542694, 9765291].
SUCLA2 catalyses a step that follows the step catalysed by SCD [PMID 8076640, 9620315, 9765291, 13783048]; SCD5 [PMID 8076640, 9620315, 9765291, 13783048]; SCP2 [PMID 9765291, 10706581, 13783048]; SDHA [PMID 6945861, 9765291]; SDHB [PMID 6945861, 9765291]; SDHC [PMID 6945861, 9765291]; SDHD [PMID 6945861, 9765291]; SDS [PMID 34392, 6151837, 7696329, 9765291, 11322891, 12545200 and 2 more]; SLC25A10 [PMID 9765291, 14598172]; SLC25A16 [PMID 9765291, 13783048, 14598172]; SPR [PMID 1735445, 1988962, 2355017, 6361812, 7892212, 9765291 and 1 more]; SUCLG2 [PMID 9765291, 13783048]; TUBA8 [PMID 8188708, 9765291, 11580916, 13783048]; UROD [PMID 4424886, 4441366, 5099217, 8329439, 9765291, 10585886 and 1 more].
SUCLA2 catalyses a step that precedes the step catalysed by ABCD1 [PMID 9765291, 14598172]; ACAA2 [PMID 7649996, 7775433, 7923814, 9469587, 9568246, 9765291 and 10 more]; ACADM [PMID 2565344, 3035565, 9765291, 9819701, 13783048, 20195903 and 1 more]; ACADS [PMID 2565344, 3035565, 9765291, 13783048, 20195903, 20490924]; ACADVL [PMID 9765291, 13783048, 20195903, 20490924]; ACAT1 [PMID 676035, 3709573, 9765290, 9765291, 10727444, 13181903 and 5 more]; ACOT2 [PMID 9153233, 9765291, 10092594, 10578051, 10817395, 10944470 and 6 more]; ACOT7 [PMID 9153233, 9765291, 10092594, 10578051, 10817395, 10944470 and 6 more]; ACSL1 [PMID 9765291, 9784915, 10479480, 10675551, 11707336, 13783048]; ACSL3 [PMID 9765291, 9784915, 10479480, 10675551, 11707336, 13783048]; ACSL4 [PMID 9765291, 9784915, 10479480, 10675551, 11707336, 13783048]; ACSL5 [PMID 9765291, 9784915, 10479480, 10675551, 11707336, 13783048]; ACSM1 [PMID 3297476, 9765290, 9765291, 10434065, 10727444, 11470804 and 6 more]; ACSS1 [PMID 4326157, 9765290, 9765291, 10727444, 11150295, 13181903 and 6 more]; ADH1A [PMID 9765291, 13783048]; ADH1B [PMID 9765291, 13783048]; ADH1C [PMID 9765291, 13783048]; ADH4 [PMID 9765291, 13783048]; ADH5 [PMID 9765291, 13783048]; ADH6 [PMID 9765291, 13783048]; ADH7 [PMID 9765291, 13783048]; ALAS1 [PMID 2263504, 9765291]; ALAS2 [PMID 2263504, 9765291]; ALDH6A1 [PMID 1527093, 6418146, 9765290, 9765291, 10727444, 10947204 and 5 more]; BCKDHA [PMID 1429740, 2188967, 2914958, 7918575, 9765290, 9765291 and 9 more].
SUCLA2 catalyses a step that precedes the step catalysed by BCKDHB [PMID 1429740, 2188967, 2699399, 2914958, 7918575, 9665099 and 11 more]; CPT2 [PMID 1528846, 1988962, 7711730, 9765290, 9765291, 10727444 and 6 more]; CRAT [PMID 3759988, 9765291, 11257506, 13783048]; DBT [PMID 1429740, 2188967, 2914958, 7918575, 9765290, 9765291 and 9 more]; DLD [PMID 1429740, 1542694, 2188967, 2914958, 3174635, 7918575 and 22 more]; DLST [PMID 1542694, 2188967, 8076640, 9727038, 9765290, 9765291 and 12 more]; ECHS1 [PMID 9765291, 13783048, 20195903, 20490924]; ENPP1 [PMID 1121274, 1679347, 3194209, 6378901, 8241273, 9765291 and 1 more]; ENTPD1 [PMID 7592562, 9765291, 13783048]; ENTPD3 [PMID 7592562, 9765291, 13783048]; ENTPD8 [PMID 7592562, 9765291, 13783048]; FASN [PMID 4424886, 4441366, 5099217, 8329439, 9765291, 10585886 and 3 more]; FDFT1 [PMID 656447, 3190233, 7616245, 7814412, 9765291]; GCAT [PMID 2263504, 3536927, 9765290, 9765291, 10712613, 10727444 and 5 more]; GLYAT [PMID 657530, 3707752, 9765291, 10079066, 10903396, 11406611 and 1 more]; GMPS [PMID 4073493, 9765291, 13783048]; HADH [PMID 9765291, 13783048, 20195903, 20490924]; HADHB [PMID 1550553, 7649996, 7775433, 7923814, 9469587, 9568246 and 17 more]; LDHA [PMID 4066712, 7814412, 9765291]; LDHAL6B [PMID 4066712, 7814412, 9765291]; LDHB [PMID 4066712, 7814412, 9765291]; MCAT [PMID 9765291, 12882974, 13783048]; MCCC1 [PMID 7059658, 9765291, 13783048]; MCCC2 [PMID 7059658, 9765291, 13783048]; MMUT [PMID 8990001, 9765291].
SUCLA2 catalyses a step that precedes the step catalysed by NAGS [PMID 7126172, 8898873, 9765291, 12459178, 12594532, 13783048]; OGDH [PMID 1542694, 8076640, 9765290, 9765291, 10727444, 11477096 and 8 more]; OXCT1 [PMID 9765291, 10964512, 11756565]; OXCT2 [PMID 9765291, 10964512, 11756565]; PANK1 [PMID 1121274, 1679347, 3194209, 6378901, 8241273, 9765291 and 1 more]; PANK2 [PMID 1121274, 1679347, 3194209, 6378901, 8241273, 9765291 and 1 more]; PANK3 [PMID 1121274, 1679347, 3194209, 6378901, 8241273, 9765291 and 1 more]; PANK4 [PMID 1121274, 1679347, 3194209, 6378901, 8241273, 9765291 and 1 more]; PDHA1 [PMID 3174635, 9045657, 9765290, 9765291, 10727444, 12372595 and 7 more]; PDHA2 [PMID 3174635, 9045657, 9765290, 9765291, 10727444, 12372595 and 7 more]; PDHB [PMID 3174635, 9045657, 9765290, 9765291, 10727444, 12372595 and 7 more]; PDHX [PMID 1542694, 3174635, 9045657, 9765290, 9765291, 10727444 and 8 more]; SCD [PMID 8076640, 9620315, 9765291, 13783048]; SCD5 [PMID 8076640, 9620315, 9765291, 13783048]; SCP2 [PMID 9765291, 10706581, 13783048]; SDHA [PMID 6945861, 8682198, 9765290, 9765291, 10727444, 13181903 and 16 more]; SDHB [PMID 6945861, 8682198, 9765290, 9765291, 10727444, 13181903 and 16 more]; SDHC [PMID 6945861, 8682198, 9765290, 9765291, 10727444, 13181903 and 16 more]; SDHD [PMID 6945861, 8682198, 9765290, 9765291, 10727444, 13181903 and 16 more]; SLC25A10 [PMID 9765291, 14598172]; SLC25A16 [PMID 9765291, 13783048, 14598172]; SPR [PMID 1735445, 1988962, 2355017, 6361812, 7892212, 9765291 and 1 more]; SUCLG1 [PMID 9765291, 13783048]; SUCLG2 [PMID 9765291, 13783048]; UROD [PMID 4424886, 4441366, 5099217, 8329439, 9765291, 10585886 and 1 more].
SUCLA2 controls consumption of coenzyme A(4-) [PMID 9765291, 13783048]; itaconate(2-) [PMID 13783048]; itaconyl-CoA(5-) [PMID 13783048]; mesaconate(2-) [PMID 13783048]; mesaconyl-CoA [PMID 13783048]; succinate(2-) [PMID 9765291]; succinyl-CoA(5-) [PMID 9765290, 9765291, 10727444, 13181903, 15234968, 15877282 and 2 more].
SUCLA2 controls production of coenzyme A(4-) [PMID 9765290, 9765291, 10727444, 13181903, 13783048, 15234968 and 3 more]; itaconate(2-) [PMID 13783048]; itaconyl-CoA(5-) [PMID 13783048]; mesaconate(2-) [PMID 13783048]; mesaconyl-CoA [PMID 13783048]; succinate(2-) [PMID 9765290, 9765291, 10727444, 13181903, 15234968, 15877282 and 2 more]; succinyl-CoA(5-) [PMID 9765291].
SUCLA2 is in a complex with SUCLG1 [PMID 14681455, 15234968, 32627745].